# The Type C Influenza Virus CM2 Channel (CM2-C) Family (TC 1.A.39)

Transporter Classification Database family. Class 1: Channels/Pores; subclass 1.A: α-Type Channels.

The mechanisms and functions of viral channel proteins have been reviewed by Fischer and Hsu (2011) and Fischer et al. (2012). The CM2 putative channel of type C influenza virus is 139 aas long and shows two putative TMSs. The first is a cleavage signal sequence. The mature, processed glycoprotein (115 aas) is a type I membrane protein with an extracellular N-terminus, glycosylated on Asn-26, a single central TMS, and a cytoplasmic C-terminus (Nout-Cin). It is a disulfide-linked homotetramer (Fischer and Sansom, 2002). The effects of N-linked glycosylation, disulfide-linked oligomerization, palmitoylation of CM2 and phosphorylation on virus replication have been analyzed. Phosphorylation of CM2 plays a role in efficient virus replication, probably through the addition of a negative charge to the Ser78 phosphorylation site. (Goto et al. 2017). CM2 and a chimeric influenza A virus M2 protein (MCM), containing the CM2 transmembrane domain, could alter cytosolic pH when expressed from cDNAs, but only M2 and MCM, not CM2 could restore infectious virus production to M2-deficient influenza A viruses (Stewart and Pekosz 2012). Thus, while the CM2 ion channel activity is similar to that of M2, sequences in the extracellular and/or cytoplasmic domains play important roles in infectious virus production. As noted above, CM2 has probable roles in the genome packaging and uncoating processes of the virus replication cycle (Furukawa et al. 2011). The influenza virus D viroporin, DM2, matrix protein P42 or M1, is very similar to the CM2 channel protein and similarly forms a channel (Kesinger et al. 2018).